MNXR103734: RE2857

Reaction: 7-hydroperoxy-H4-neuroprostane (MNXM163697) + 4 11-peroxy-docosahexaenoate (MNXM730775) + 2 H2O (WATER) = 5 (4Z,7Z,10Z,13Z,16Z,19Z)-docosahexaenoate (MNXM7161) + 7 O2 (MNXM735438)
Not balanced or not checked.
Compounds:
- 7-hydroperoxy-H4-neuroprostane (MNXM163697; biggM:CE6445), C22H31O6, charge -1, SMILES CC/C=C\CC=CC[C@H]1C2CC(OO2)[C@H]1C=C[C@H](C/C=C\CCC(=O)[O-])OO
- 11-peroxy-docosahexaenoate (MNXM730775; biggM:CE6423)
- H2O (WATER; mnx:WATER), H2O, charge 0, SMILES [H]O[H]
- (4Z,7Z,10Z,13Z,16Z,19Z)-docosahexaenoate (MNXM7161; chebi:77016), C22H31O2, charge -1, SMILES CC/C=C\C/C=C\C/C=C\C/C=C\C/C=C\C/C=C\CCC(=O)[O-]
- O2 (MNXM735438; chebi:15379), O2, charge 0, SMILES O=O

The same reaction in each source database:
- BiGG RE2857C (RE2857): 2 H2O H2O + 4 11-peroxy-docosahexaenoate + 7-hydroperoxy-H4-neuroprostane = 7 O2 O2 + 5 Cervonic acid, C22:6 n-3
